Complex: Ppp2c-PKA-Ryr2-mAkap complex
Species: Rattus norvegicus
Database: CORUM
Description: The authors describe the association of PP2A and RyR with the mAKAP complex, an assembly that is likely to be important to the integration of cAMP and Ca2+ signaling to the myocyte nucleus. Since the authors did not specify the PP2A catalytic subunit, we used subunit Ppp2ca. Since the authors did not specify the PKA catalytic subunit, we used subunit Prkaca.
Functions: calcium-mediated signaling; cAMP-mediated signaling; nuclear envelope
Cell line: heart muscle
Purification: coimmunoprecipitation
Reference: PMID 11590243

Subunits (4):
- Akap6 (A-kinase anchoring protein 6): A-kinase anchor protein 6
- Ryr2 (ryanodine receptor 2): Ryanodine receptor 2
- Ppp2ca (protein phosphatase 2 catalytic subunit alpha): Serine/threonine-protein phosphatase 2A catalytic subunit alpha isoform
- Prkaca (protein kinase cAMP-activated catalytic subunit alpha): cAMP-dependent protein kinase catalytic subunit alpha
